Mechanism by which alantolactone (Ala) suppresses neuroinflammation
Anti-Neuroinflammatory Effect of Alantolactone through the Suppression of the NF-κB and MAPK Signaling Pathways. Liwei Tan, et al. Cells. 2019 Jul;8(7):739. PMC6678480, S1

The mechanism by which alantolactone (Ala) suppresses neuroinflammation. Lipopolysaccharide (LPS) activates a classical inflammatory pathway in microglia by inducing the mitogen-activated protein kinase (MAPK) and nuclear factor kappa light-chain enhancer of activated B cells (NF-κB) signaling pathways. Ala inhibits the phosphorylation of c-Jun N-terminal kinases (JNKs) and extracellular signal-related kinases (ERKs) in the MAPK pathway and thus prevents the downstream protein AP-1 from translocating to the nucleus. By inhibiting the degradation of IκBα, Ala also prevents p65 from translocating to the nucleus. Ultimately, this activity attenuates the expression of proinflammatory factors and prevents activated microglia from damaging neurons. In short, Ala could play a therapeutic role in neuroinflammation.

Automatic matches of the figure's words to Homo sapiens gene names (unchecked): IRF6, MAPK3, NFKBIA, NFKB2, REL, RELA, NFKB1, MAPK14, MAPK11, RELB, MAPK1, MAPK12, MAPK13
